Curated chemical-gene interactions, Comparative Toxicogenomics Database
Organism: Cavia

Interactions in context:
- [alpha-Tocopherol co-treated with delta-tocopherol co-treated with the compound co-treated with Acetylcysteine] inhibits the reaction [2-chloroethyl ethyl sulfide results in increased expression of ATF2 protein] (PMID 19464336)
- [alpha-Tocopherol co-treated with the compound co-treated with delta-tocopherol co-treated with Acetylcysteine] inhibits the reaction [2-chloroethyl ethyl sulfide results in increased expression of CCND1 protein] (PMID 19464336)
- [alpha-Tocopherol co-treated with delta-tocopherol co-treated with the compound co-treated with Acetylcysteine] inhibits the reaction [2-chloroethyl ethyl sulfide results in increased activity of and results in increased expression of FOS protein] (PMID 19464336)
- [alpha-Tocopherol co-treated with delta-tocopherol co-treated with the compound co-treated with Acetylcysteine] inhibits the reaction [2-chloroethyl ethyl sulfide results in increased activity of and results in increased expression of FOSB protein] (PMID 19464336)
- [alpha-Tocopherol co-treated with delta-tocopherol co-treated with the compound co-treated with Acetylcysteine] inhibits the reaction [2-chloroethyl ethyl sulfide results in increased activity of and results in increased expression of FOSL1 protein] (PMID 19464336)
- [alpha-Tocopherol co-treated with delta-tocopherol co-treated with the compound co-treated with Acetylcysteine] inhibits the reaction [2-chloroethyl ethyl sulfide affects the activity of and results in increased expression of FOSL2 protein] (PMID 19464336)
- [alpha-Tocopherol co-treated with delta-tocopherol co-treated with the compound co-treated with Acetylcysteine] inhibits the reaction [2-chloroethyl ethyl sulfide results in increased activity of JUN protein modified form] (PMID 19464336)
- [alpha-Tocopherol co-treated with delta-tocopherol co-treated with the compound co-treated with Acetylcysteine] inhibits the reaction [2-chloroethyl ethyl sulfide results in increased expression of JUN protein] (PMID 19464336)
- [alpha-Tocopherol co-treated with delta-tocopherol co-treated with the compound co-treated with Acetylcysteine] inhibits the reaction [2-chloroethyl ethyl sulfide results in increased activity of and results in increased expression of JUNB protein] (PMID 19464336)
- [alpha-Tocopherol co-treated with delta-tocopherol co-treated with the compound co-treated with Acetylcysteine] inhibits the reaction [2-chloroethyl ethyl sulfide results in increased activity of and results in increased expression of JUND protein] (PMID 19464336)
- [alpha-Tocopherol co-treated with the compound co-treated with delta-tocopherol co-treated with Acetylcysteine] inhibits the reaction [2-chloroethyl ethyl sulfide results in increased expression of MAPK1 protein] (PMID 19464336)
- [alpha-Tocopherol co-treated with the compound co-treated with delta-tocopherol co-treated with Acetylcysteine] inhibits the reaction [2-chloroethyl ethyl sulfide results in increased expression of MAPK3 protein] (PMID 19464336)
- [alpha-Tocopherol co-treated with the compound co-treated with delta-tocopherol co-treated with Acetylcysteine] inhibits the reaction [2-chloroethyl ethyl sulfide results in increased expression of PCNA protein] (PMID 19464336)
- [alpha-Tocopherol co-treated with the compound co-treated with delta-tocopherol co-treated with Acetylcysteine] inhibits the reaction [2-chloroethyl ethyl sulfide results in increased expression of TNF protein] (PMID 19464336)

Compound: gamma-Tocopherol (MeSH D024504)
